L-galactono-1,5-lactone (cpd35082) in ModelSEED biochemistry

formula C6H10O6, charge 0, mass 178.141; SMILES O=C1O[C@@H](CO)[C@@H](O)[C@@H](O)[C@@H]1O; InChIKey PHOQVHQSTUBQQK-RSJOWCBRSA-N

MetaCyc CPD-17157

Formed in:
- NADP + L-Galactose <=> NADPH + H+ + L-galactono-1,5-lactone (rxn40670)
- H+ + L-Galactonate <=> H2O + L-galactono-1,5-lactone (rxn46880)
Consumed in:
- L-galactono-1,5-lactone <=> L-Galactono-1,4-lactone (rxn48421)